Globoside Gb3Cer (t18:0)

SwissLipids class SLM:000758183.
Synonyms: alpha-D-Gal-(1->4)-beta-D-Gal-(1->4)-beta-D-Glc-(1<->1')-ceramide(t18:0)
Parent class: Globoside Gb3Cer
Formula: C37H68NO19R
SMILES: [C@@H]1([C@@H]([C@H]([C@@H]([C@H](O1)CO)O[C@H]2[C@@H]([C@H]([C@H]([C@H](O2)CO)O[C@@H]3[C@@H]([C@H]([C@H]([C@H](O3)CO)O)O)O)O)O)O)O)OC[C@@H]([C@@H]([C@@H](CCCCCCCCCCCCCC)O)O)NC(=O)*
ChEBI: CHEBI:141007
Lipid structures in the class: 85